EC 2.7.1.226: L-serine kinase (ADP)

Class: Transferases (EC 2.-.-.-) > Transferring phosphorus-containing groups (EC 2.7.-.-) > Phosphotransferases with an alcohol group as acceptor (EC 2.7.1.-)
Reaction catalysed:
- L-serine + ADP = O-phospho-L-serine + AMP + H(+)
Rhea reactions: L-serine + ADP = O-phospho-L-serine + AMP + H(+) (RHEA:59176)
Comments:
- The enzyme, characterized in the hyperthermophilic archaeon Thermococcus kodakarensis, participates in L-cysteine biosynthesis.
Cofactors recorded on its proteins: Mg(2+) (1)
Pathways recorded on its proteins:
- Amino-acid biosynthesis; L-cysteine biosynthesis; L-cysteine from L-serine (1)

Swiss-Prot proteins (1 in 1 organisms):
- Thermococcus kodakarensis (strain ATCC BAA-918 / JCM 12380 / KOD1) (Pyrococcus kodakaraensis (strain KOD1)): serK (Q5JD03)
